Dibucaine Action Pathway
Source: PathBank, through Pathway Commons. Organism: Homo sapiens.
The pairs below are inferred automatically from reactions and complexes. Any citations are for those, not for the pair itself.

Network:
- Each of ABCC8, KCND2, KCNE2, KCNH2, KCNIP2 catalyses a step that precedes the step catalysed by ATP1A1, ATP1A2, ATP1A3, ATP1A4, ATP1B1, ATP1B2, ATP1B3, FXYD2 [PMID 2430951, 2477373, 2559024, 2838329, 8798450, 8918259 and 64 more].
- ALG10B catalyses a step that precedes the step catalysed by ATP1A1, ATP1A2, ATP1A3, ATP1A4, ATP1B1, ATP1B2, ATP1B3, FXYD2.
- Each of ATP1A1, ATP1A2, ATP1A3, ATP1A4, ATP1B1, ATP1B2, ATP1B3, FXYD2 catalyses a step that precedes the step catalysed by CHRNA4, CHRNB2, SCN10A, SCN1B, SCN5A [PMID 1309946, 1325650, 2430951, 2477373, 2559024, 2838329 and 51 more]; SNTA1, SNTB1, SNTB2.
- Each of CHRNA4, CHRNB2 catalyses a step that precedes the step catalysed by ATP1A1, ATP1A2, ATP1A3, ATP1A4, ATP1B1, ATP1B2, ATP1B3, FXYD2 [PMID 1309946, 1325650, 2430951, 2477373, 2559024, 2838329 and 51 more].
- Each of ABCC8, KCND2, KCNE2, KCNH2, KCNIP2 controls transport of the chemical potassium(1+) [PMID 9023774, 9230439, 9452476, 9831708, 10025409, 10219239 and 51 more].
- ALG10B controls transport of the chemical potassium(1+).
- Each of CACNA1A, CACNB1, GRIN1, GRIN2A, ORAI1 controls transport of the chemical calcium(2+) [PMID 1309948, 2457808, 2844759, 5961668, 6218823, 8107964 and 49 more].
- Each of CACNA1C, CACNA2D2 controls transport of the chemical calcium(2+) [PMID 1309948, 2457808, 2844759, 5961668, 6218823, 7641683 and 63 more].
- Each of CACNA1G, CACNA1H, GRIN3A, KCNQ2, KCNQ3, KCNQ4, KCNQ5 controls transport of the chemical calcium(2+).
- Each of CHRNA4, CHRNB2 controls transport of the chemical sodium(1+) [PMID 1309946, 1325650, 7720699, 8626462, 8987816, 9037075 and 38 more]; potassium(1+); calcium(2+) [PMID 1309948, 2457808, 2844759, 5961668, 6218823, 8107964 and 49 more].
- Each of SCN10A, SCN1B, SCN5A controls transport of the chemical sodium(1+) [PMID 1309946, 1325650, 7720699, 8626462, 8987816, 9037075 and 38 more].
- Each of SNTA1, SNTB1, SNTB2 controls transport of the chemical sodium(1+).
- Found in complexes with one another: ATP1A1, ATP1A2, ATP1A3, ATP1A4, ATP1B1, ATP1B2, ATP1B3, FXYD2 [PMID 14681455, 18075585, 19542013, 21228272, 25772291, 35803952 and 1 more].
- Found in complexes with one another: CACNA1A, CACNA2D2, CACNB1.
- Found in complexes with one another: GRIN1, GRIN2A, GRIN3A [PMID 14681455, 18184566, 19793963, 22246434, 24386575, 25556790 and 1 more].
- Found in complexes with one another: CHRNA4, CHRNB2 [PMID 12202488].
- Found in complexes with one another: KCND2, KCNIP2 [PMID 11747815, 14681455].
- Found in complexes with one another: SCN10A, SCN1B.

Genes (36): ABCC8, ALG10B, ATP1A1, ATP1A2, ATP1A3, ATP1A4, ATP1B1, ATP1B2, ATP1B3, CACNA1A, CACNA1C, CACNA1G, CACNA1H, CACNA2D2, CACNB1, CHRNA4, CHRNB2, FXYD2, GRIN1, GRIN2A, GRIN3A, KCND2, KCNE2, KCNH2, KCNIP2, KCNQ2, KCNQ3, KCNQ4, KCNQ5, ORAI1, SCN10A, SCN1B, SCN5A, SNTA1, SNTB1, SNTB2
Small molecules (3): calcium(2+); potassium(1+); sodium(1+)